Pathway figure: CB1R signaling pathways
Paper: From Synaptic Plasticity to Neurotoxicity: Endocannabinoid Influence on Addiction and Neurodegeneration. Balapal S. Basavarajappa, et al. Int J Mol Sci. 2025 Dec;26(23). PMC12692213, F1
Automatic matches of the figure's words to Homo sapiens gene names (unchecked): ELK1, BDNF, ARC, PAX6

Caption: Schematic representation of CB1R signaling pathways. Both endogenous and mock cannabinoids exert their effects primarily through activation of CB1R [15,16,17,18]. CB1Rs are seven-transmembrane GPCRs embedded in the neuronal cell membrane [19]. Upon activation, CB1Rs inhibit AC activity [20,21,22], suppress N-type and P/Q-type voltage-gated calcium channels [23,24,25,26], and modulate potassium channels by inhibiting D-type and activating A-type as well as GIRKs [23,24,25,26,27]. CB1R signaling reduces presynaptic calcium influx through these mechanisms, thereby regulating neurotransmitter release and inhibiting synaptic transmission [28,29]. The Gα subunit primarily mediates the inhibitory actions on AC and calcium channels. At the same time, the Gβγ complex activates GIRKs and PI3K. Subsequent activation of the p38, JNK, and ERK1/2 pathways leads to phosphorylation of downstream effectors such as cPLA2, ELK-1, c-Fos, c-Jun, and CREB, promoting the transcription of target genes including krox-24 and BDNF [16,30]. PI3K also mediates AKT-dependent inhibition of CREB activation [30]. Furthermore, CB1R-induced inhibition of AC decreases cAMP levels, thereby reducing protein kinase A (PKA) activity and the phosphorylation of specific K+ channels [18,31,32]. Under certain physiological conditions, CB1R signaling can also suppress ERK1/2 activation, leading to reduced CaMKIV and CREB phosphorylation, and consequent inhibition of Arc gene expression [33,34]. Stimulatory effects are indicated by arrows (→) and inhibitory effects by blunt-ended lines (⊥). CB1R, cannabinoid receptor 1; GPCRs, G protein-coupled receptors; AC, adenylate cyclase; GIRKs, G protein-coupled inwardly rectifying potassium channels; PI3K, phosphoinositide 3-kinase; p38, p38 mitogen-activated protein kinase; JNK, Jun N-terminal kinase; ERK, extracellular signal-regulated kinases, cPLA2, cytosolic phospholipase A2; Elk-1, E26 transformation-specific domain containing protein 1; c-Fos, an inducible transcription factor that regulates the delayed onset of effector genes; c-Jun, stress-activated protein; CREB, cAMP-response element binding protein; AKT, protein kinase B; cAMP, cyclic adenosine monophosphate; CaMKIV, calcium/calmodulin-dependent protein kinase IV; PKA protein kinase A. (Figure was created with BioRender.com)
